A drug

Properties
* Formula: C10H19N3O2
* Exact mass: 213.1477
* Mol weight: 213.28

Efficacy
* Antihypertensive, alpha-Adrenergic receptor agonist

Targets
* ADRA1
* ADRA2

Name of this drug: Guanadrel (INN)
KEGG drug D08029
Also called: Hylorel (TN)

Classification
* Target-based classification of drugs > G Protein-coupled receptors > Rhodopsin family > Adrenaline > ADRA1
* Target-based classification of drugs > G Protein-coupled receptors > Rhodopsin family > Adrenaline > ADRA2

Comment
* Guanidine derivative
* Same as: C07035

Cross-references
* CAS: 40580-59-4
* PubChem: 96024722
* ChEBI: 5555
* LigandBox: D08029
* J-GLOBAL: J16.514J
